Oxalate degradation in Escherichia coli O7:K1 (strain IAI39 / ExPEC)

Class: Metabolic intermediate degradation

Sub-pathway: CO(2) and formate from oxalate
Step 1 of 2: Formyl-CoA:oxalate CoA-transferase, gene frc (ECIAI39_2517), UniProt B7NPQ8, EC 2.8.3.16
  formyl-CoA + oxalate = oxalyl-CoA + formate [RHEA:16545]
  Evidence for the pathway: by sequence model
